A biosynthetic gene cluster
Organism: Eudoremicrobium malaspinii  (NCBI taxon 3107663)
Biosynthetic class: ribosomal, RiPP (RiPP type Proteusin; precursor peptide ereA, core ASEPTVQAVVQAVAVVNVGGPTLDVVQVVGGPTAVVVTGGPSAVVC)
Locus: OV972893.1, positions 8296985-8302171. Evidence linking the locus to the compound: Heterologous expression [doi:10.1038/s41586-022-04862-3]; Enzymatic assays [doi:10.1038/s41586-022-04862-3]
Annotation: completeness complete, quality high, entry retired (validation failed).

Candidatus Eremiobacterota bacterium MAG (uncultured)

Annotated genes
- ereA: NHLP leader peptide family RiPP precursor
- ereM: FkbM family methyltransferase
- ereD: radical SAM family RiPP maturation amino acid epimerase
- ereB: RiPP maturation radical SAM C-methyltransferase

References: doi:10.1038/s41586-022-04862-3

This cluster makes pythonamide (MIBiG BGC0002854).

Compounds
- pythonamide: class Linear; moieties C-methylation, backbone N-methylation, D-amino acids; SMILES C[C@H](N)C(N[C@@H](CO)C(N[C@@H](CCC(O)=O)C(N1CCC[C@H]1C(N[C@@H]([C@H](C)O)C(N[C@@H](C(C)C)C(N[C@@H](CCC(N)=O)C(N[C@H](C(N(C)[C@@H](C(C)(C)C)C(N[C@H](C(C)C)C(N[C@@H](CCC(N)=O)C(N[C@@H](C(N(C)[C@@H](C(C)(C)C)C(N[C@@H](C(N(C)[C@@H](C(C)(C)C)C(N[C@H](C(C)C)C(N[C@@H](CC(N)=O)C(N[C@H](C(C)C)C(NCC(NCC(N2CCC[C@H]2C(NC([C@H](C)O)C(NC(CC(C)C)C(N[C@H](C(N[C@@H](C(C)C)C(N[C@@H](C(C)C)C(N[C@@H](CCC(N)=O)C(N[C@@H](C(C)C)C(N[C@H](C(C)C)C(NCC(NCC(N3CCC[C@@H]3C(N[C@@H]([C@H](C)O)C(N[C@H](C(N[C@@H](C(C)(C)C)C(N[C@@H](C(C)C)C(N(C)[C@@H](C(C)(C)C)C(NC([C@H](C)O)C(NCC(NCC(N4CCC[C@H]4C(N[C@@H](CO)C(N[C@H](C(N[C@H](C(C)(C)C)C(N(C)[C@H](C(C)(C)C)C(N(C)[C@H](C(O)=O)CSO)=O)=O)=O)C)=O)=O)=O)=O)=O)=O)=O)=O)=O)C)=O)=O)=O)=O)=O)=O)=O)=O)=O)=O)CC(O)=O)=O)=O)=O)=O)=O)=O)=O)=O)=O)=O)C)=O)=O)C)=O)=O)=O)=O)C)=O)=O)=O)=O)=O)=O)=O; structure evidence: Mass spectrometry [doi:10.1038/s41586-022-04862-3]